Possible Homo sapiens genes, matched automatically to the figure's text: TIRAP, MYD88, IRAK4, IRAK2, IRAK1, TRAF6, TAB2, TAB3, TLR5, TLR4, TRAF3, TBK1, IRF3, IRF7, TLR3, TLR7, TRAF2, TLR8, TLR9

Caption: TLR signaling pathway in innate immune cells. TLR5, TLR4, and the heterodimers of TLR2–TLR1 or TLR2–TLR6 prefer to recognize the membrane components of pathogens at the cell surface, whereas TLR3, TLR7–TLR8, and TLR9 localize to the endosomes, where they recognize the nucleic acids from both the host and foreign microorganisms. TLR4 localizes at the plasma membrane, but it is endocytosed into endosomes upon activation. Upon binding to their respective ligands, TLR signaling is initiated by dimerization of receptors, leading to the engagement of TIR domains of TLRs with TIRAP and MyD88 (or directly interact with MyD88) or with TRAM and TRIF (or directly interact with TRIF). The TLR4 signaling switches from MyD88 to TRIF once TLR4 moves to the endosomes. Engagement of MyD88 recruits the downstream signaling molecules to form Myddosome, which is based on MyD88 and contains IRAK4 and IRAK1/2. IRAK1 further activates the E3 ubiquitin ligase-TRAF6 to synthesize the K63-linked polyubiquitin chains, leading to the recruitment and activation of the TAK1 complex. The activated TAK1 further phosphorylates and activates the canonical IKK complex, ultimately leading to the activation factor NF-κB. The activation of TAK1 also leads to the activation of MAPKs, including MKK4/7 and MKK3/6, which further activate JNK and p38, respectively. The activation of IKKβ also leads to the activation of MKK1 and MKK2, which further activate ERK1/2. The activation of these MAPKs leads to some important transcription factor activations, such as CREB, AP1. These transcription factors cooperate with NF-κB to promote the induction of pro-inflammatory cytokines. Engagement of TRIF recruits the TRAF6 and TRAF3. Activated TRAF6 can recruit the kinase RIP1 and activate the TAK1 complex and IKK complex, leading to the activation of NF-κB and MAPKs. TRIF also promotes the TRAF3-dependent activation of the TBK1 and IKKϵ (originally IKKi), which further phosphorylates and activates IRF3. Among TLR7, TLR8, and TLR9 signaling in pDCs, IRF7 can bind to the Myddosome and is directly activated by IRAK1 and IKKϵ. Activation of IRF3 and IRF7 leads to the induction of Type I IFN.
Paper: Toll-Like Receptor Signaling and Its Role in Cell-Mediated Immunity. Tianhao Duan, et al. Front Immunol. 2022;13:812774. PMC8927970, F1
Pathway figure: Toll-Like Receptor Signaling and Its Role in Cell-Mediated Immunity
